kup
Escherichia coli K-12 MG1655, RegulonDB 14.5

Location: 3931316-3933184, forward strand
Promoter sequences: the transcription start is the capital letter

Genes in order:
1. kup (b3747): K+:H+ symporter Kup

Transcription units:
- kup, from promoter kupp1, start -213 from kup, sequence cgaactgctcaggcgggaaattctttccgctaataaatgagggtgagccataatgaagtgGcgtcctttcgtcaaaagttc. Weak evidence.
- kup, from promoter kupp2, start -135 from kup, sequence ttctgcgtaaattgcgagtatagacgtttcttgctggtggctaaaatagtctcaaaggggGggtatttttctttgagccag. Weak evidence.
- kup, from promoter kupp3, start -51 from kup, sequence aatgtggccgcatttaggagtacgattttgccgttaatcgtgcatactgtgcgcttttttGtgggccaagggactaagcac. Weak evidence.
